Organism: Rattus norvegicus
Source: iPTMnet
Note: the organism is that of the substrates

Substrates (phosphorylation sites) (1):
- App (amyloid beta precursor protein): T743 (UniProt); PMID 10936190

Enzyme: MAPK10
